One subsystem of OptFlux repository model iCAC490, a genome-scale metabolic model of Clostridium acetobutylicum ATCC 824: 2 reactions and 2 genes.

- H2O + CO + Acceptor <=> CO2 + Reduced acceptor in the cytoplasm. carbon-monoxide:acceptor oxidoreductase (EC 1.2.99.2), encoded by Unassigned.
- NAD+ + S-(Hydroxymethyl)glutathione <=> NADH + H+ + S-Formylglutathione in the cytoplasm. S-(hydroxymethyl)glutathione dehydrogenase (EC 1.1.1.284), encoded by CAC3375.

Genes: Unassigned, CAC3375

Subsystem: methane metabolism